EC 2.7.1.170, anhydro-N-acetylmuramic acid kinase (SABIO-RK enzyme)
Other names: ATP:1,6-anhydro-N-acetylmuramate 6-phosphotransferase; anhMurNAc kinase; AnmK
Class: Transferases > Transferring phosphorous-containing groups > Phosphotransferases with an alcohol group as acceptor

Reactions measured:
- ATP + H2O + 1,6-Anhydro-N-acetyl-beta-muramate <-> ADP + N-Acetylmuramate 6-phosphate